A lipid-related gene of Drosophila melanogaster (LIPID MAPS Proteome Database).

EC Number: 3.1.1.1
KEGG pathways: Drug metabolism - other enzymes; Metabolic pathways
GO function: carboxylic ester hydrolase activity (IDA)
GO process: metabolic process (IDA)
GO component: extracellular region (IEA)
Domains: Alpha/Beta hydrolase fold; Carboxylesterase type B, active site; Carboxylesterase type B, conserved site; Carboxylesterase, type B

Name of this entry: Est-P, Esterase P (Drosophila melanogaster).